Pathway figure: CIDO ontology updates and secondary analysis of host responses to COVID-19 infection based on ImmPort reports and literature
Paper: CIDO ontology updates and secondary analysis of host responses to COVID-19 infection based on ImmPort reports and literature. Anthony Huffman, et al. J Biomed Semantics. 2021;12:18. PMC8400831, F4
Candidate Homo sapiens genes, from OCR of the figure and alias matching: ACE, HP, ACE2, TMPRSS2

Caption: Ontological representation of RAS pathway and drug roles. The bold text represents newly added terms from the ImmPort-focused data annotations
